ERCC6: pathway-derived functional interactions
Reactome functional interaction network. Organism: Homo sapiens.

ERCC6 acts on [activation, same complex, shared input] TAF1A, TAF1B, TAF1C, TAF1D, TBP.
ERCC6 acts on [activation] UBTF.
ERCC6 acts on [catalysis, same complex, shared input] RPS27A, UBA52, UBB, UBC.
ERCC6 acts on [catalysis] H3-3A, H3C1, H3C15, H4C1.
ERCC6 is acted on by [activation] ELL, GSK3B.
ERCC6 is acted on by [catalysis] LIG1, LIG3, XRCC1.
ERCC6 is functionally linked, without direction, to [same complex, shared input] AQR, BAZ1B, CCNH, CDK7, CHD3, CHD4, CUL4A, CUL4B, DDB1, DDX21, DEK, EHMT2, EP300, ERCC1, ERCC2, ERCC3, ERCC4, ERCC5, ERCC8, GTF2H1, GTF2H2, GTF2H3, GTF2H4, GTF2H5, HDAC1, HDAC2, ISY1, KAT2A, KAT2B, MBD3, MNAT1, MTA1, MTA2, MTA3, MYBBP1A, MYO1C, PCNA, POLD1, POLD2, POLD3, POLD4, POLK, POLR1A, POLR1B, POLR1C, POLR1D, POLR1E, POLR1F, POLR1G, POLR1H, POLR2A, POLR2B, POLR2C, POLR2D, POLR2E, POLR2F, POLR2G, POLR2H, POLR2I, POLR2J, POLR2K, POLR2L, PPIE, PRPF19, RBBP4, RBBP7, RBX1, RFC1, RFC2, RFC3, RFC4, RFC5, RPA1, RPA2, RPA3, SF3B1, SMARCA5, TCEA1, TTF1, USP7, UVSSA, XAB2, XPA, ZNF830.
ERCC6 is functionally linked, without direction, to [shared input] ACTB, COPS2, COPS3, COPS4, COPS5, COPS6, COPS7A, COPS7B, COPS8, GPS1.